a [protein]-3-O-ubiquitinyl-L-threonine (cpd45360) in ModelSEED biochemistry

formula C6H11N2O3R3, charge 2; SMILES *[NH2+]CC(=O)O[C@H](C)[C@H]([NH2+]*)C(*)=O

MetaCyc Protein-3-O-Ubiquitinyl-L-threonine

Formed in:
- Proteins-L-Threonines + S-ubiquitinyl-UAP-E1-L-cysteine <=> L-Cysteine-Desulfurases + a [protein]-3-O-ubiquitinyl-L-threonine (rxn58457)
- Proteins-L-Threonines + S-ubiquitinyl-UCP-E2-L-cysteine <=> L-Cysteine-Desulfurases + a [protein]-3-O-ubiquitinyl-L-threonine (rxn58519)